sex-2 (WB:WBGene00077700)
GO-CAM causal activity model. Organism: Caenorhabditis elegans.

Annotated activities:
- WBGene00077700 acts causally upstream of or within transcription by RNA polymerase II (input xol-1) [PMID 17720939]
- WBGene00077700 has no recorded molecular function [GO_REF:0000015]
- WBGene00077700 acts causally upstream of or within primary sex determination [PMID 17720939]
Other statements:
- WBGene00077700 has no recorded location [GO_REF:0000015]